Golga7b-Zdhhc5 complex
Organism: Mus musculus
Source: CORUM 5.0

Subunits:
1. GOLGA7B
2. Zdhhc5